ush1ga (ZFIN:ZDB-GENE-131120-173)
GO-CAM causal activity model. Organism: Danio rerio.

Annotated activities:
- ush1ga acts causally upstream of or within auditory receptor cell morphogenesis [mutant phenotype: PMID 30380418]